Organism: Corynebacterium jeikeium (strain K411)

Sub-pathway: oxaloacetate from (S)-malate (quinone route)
Step 1 of 1: Probable malate:quinone oxidoreductase, gene mqo (jk1151), UniProt Q4JV42, EC 1.1.5.4
  (S)-malate + a quinone = a quinol + oxaloacetate [RHEA:46012]
  Cofactors: FAD
  Evidence for the pathway: by sequence model

Sub-pathway: isocitrate from oxaloacetate
Step 2 of 2: Aconitate hydratase A, gene acn (jk0969), UniProt Q4JVM4, EC 4.2.1.3, 4.2.1.99
  citrate = D-threo-isocitrate [RHEA:10336]
  (2S,3R)-3-hydroxybutane-1,2,3-tricarboxylate = 2-methyl-cis-aconitate + H2O [RHEA:17941]
  Cofactors: [4Fe-4S] cluster
  Function: Involved in the catabolism of short chain fatty acids (SCFA) via the tricarboxylic acid (TCA)(acetyl degradation route) and probably via the 2-methylcitrate cycle I (propionate degradation route). Catalyzes the reversible isomerization of citrate to isocitrate via cis-aconitate. Could catalyze the hydration of 2-methyl-cis-aconitate to yield (2R,3S)-2-methylisocitrate. The apo form of AcnA functions as a RNA-binding regulatory protein.
  Evidence for the pathway: by similarity

Pathway: tricarboxylic acid cycle (carbohydrate metabolism) in Corynebacterium jeikeium (strain K411).
